isoeugenol
organism not stated, Comparative Toxicogenomics Database, MeSH C036643

Isoeugenol affects the localization of protein:
- AHR (PMID 16972787)
